# Enalkiren
KEGG compound C07466
Also called: A 64662

Properties
Formula: C35H56N6O6
Exact mass: 656.4261
Mol weight: 656.8557

Comment
Same as: D03738

Cross-references
CAS: 113082-98-7
PubChem: 9669
ChEBI: 4787
NIKKAJI: J397.578I
